MNXR168918: reaction in the MetaNetX namespace

Reaction: 5beta-dihydrodeoxycorticosterone + NADP(+) = H(+) + 21-hydroxyprogesterone + NADPH
Mass and charge balanced.

The same reaction in each source database:
- Rhea 46668: 21-hydroxyprogesterone + NADPH + H(+) = 5beta-dihydrodeoxycorticosterone + NADP(+)
